Drug: Dried egg yoak powder (Non-JPS)
KEGG drug D10785
Also called: Vitellus

## Properties
* Source: Gallus gallus Brisson

## Efficacy
* Antispasmodic, Blood replenishment

## Classification
* Risk category of Japanese OTC drugs > Third-class OTC drugs > Crude drugs > Yolk
* Traditional Chinese Medicine in Japan > Crude drugs > Drugs for Qi > Drugs for replenishing Qi
* Traditional Chinese Medicine in Japan > Crude drugs > Drugs for external use > Drugs for external use
* Crude drugs > Animals > Birds
* Drugs listed in the Japanese Pharmacopoeia > Crude drugs (non-JPS)

## Cross-references
* PubChem: 313046643
